Naa20 (MGI:MGI:1915127)
GO-CAM causal activity model. Organism: Mus musculus.

Other statements:
- Naa20 (located in nucleus) [sequence orthology: GO_REF:0000008]